Pseudechis venom
Homo sapiens, Comparative Toxicogenomics Database, MeSH C026235

Effects on cell and tissue processes:
- Antivenins inhibits the reaction [Pseudechis venom inhibits the reaction [[F10 protein co-treated with F5 protein] results in increased blood coagulation]], in Plasma (PMID 32442717)
- Pseudechis venom inhibits the reaction [[F10 protein co-treated with F5 protein] results in increased blood coagulation], in Plasma (PMID 32442717)
- Pseudechis venom inhibits the reaction [F2 protein results in increased blood coagulation], in Plasma (PMID 32442717)
- Pseudechis venom inhibits the reaction [F5 protein results in increased blood coagulation], in Plasma (PMID 32442717)
- Pseudechis venom inhibits the reaction [F7 protein results in increased blood coagulation], in Plasma (PMID 32442717)
- varespladib inhibits the reaction [Pseudechis venom inhibits the reaction [[F10 protein co-treated with F5 protein] results in increased blood coagulation]], in Plasma (PMID 32442717)
- Pseudechis venom results in increased negative regulation of coagulation, in Plasma (PMID 32442717)
